Slc27a5 (MGI:MGI:1347100)
GO-CAM causal activity model. Organism: Mus musculus.

Annotated activities:
- Slc27a5 has fatty acid transmembrane transporter activity [direct assay: PMID 9671728]
- Slc27a5 has long-chain fatty acid-CoA ligase activity [author statement supported by traceable reference: PMID 15464426]
- Slc27a5 acts causally upstream of or within triglyceride mobilization [mutant phenotype: PMID 16618416]
- Slc27a5 acts causally upstream of or within long-chain fatty acid import across plasma membrane (occurs in hepatocyte) [mutant phenotype: PMID 16618416]
- Slc27a5 acts causally upstream of or within bile acid metabolic process [mutant phenotype: PMID 16618417]
- Slc27a5 acts causally upstream of or within fatty acid transport [direct assay: PMID 9671728]
- Slc27a5 acts causally upstream of or within ketone body biosynthetic process [mutant phenotype: PMID 16618416]
- Slc27a5 acts causally upstream of or within long-chain fatty acid metabolic process [author statement supported by traceable reference: PMID 15464426]
Other statements:
- Slc27a5 (located in basal plasma membrane (part of liver; part of hepatocyte)) [direct assay: PMID 16618416]
- Slc27a5 (located in endoplasmic reticulum) [author statement supported by traceable reference: PMID 15464426]